Curated chemical-gene interactions, Comparative Toxicogenomics Database
Organism: Mus musculus

Effects on cell and tissue processes:
- the compound inhibits the reaction [Anthracyclines results in increased membrane lipid catabolic process], in Heart, Microsomes (PMID 6411900)
- the compound inhibits the reaction [Anthracyclines results in increased membrane lipid catabolic process], in Liver, Microsomes (PMID 6411900)

Compound: 1,3-dimethylurea (MeSH C018276)
